Organism: Arthrobacter sp. (strain FB24)

Sub-pathway: deamido-NAD(+) from nicotinate D-ribonucleotide
Step 1 of 1: Probable nicotinate-nucleotide adenylyltransferase, gene nadD (Arth_2385), UniProt A0JXJ4, EC 2.7.7.18
  nicotinate beta-D-ribonucleotide + ATP + H(+) = deamido-NAD(+) + diphosphate [RHEA:22860]
  Evidence for the pathway: by sequence model

Pathway: NAD(+) biosynthesis (cofactor biosynthesis) in Arthrobacter sp. (strain FB24).
